Organism: Mus musculus
Source: miRTarBase
Content: experimentally tested microRNA to target interactions; genes are those of the organism named

Weak evidence from HITS-CLIP, PMID 19536157 (2):
Sh3bgrl Ubtf

Weak evidence from HITS-CLIP, PMID 21258322 (11):
Adcy6, Ascl4, Dzank1, Nrl, Pigr, Prkag3, Prr5l, Slc22a12, Steap2, Txnl4a, Zfp994

Weak evidence from HITS-CLIP, PMID 23142080 (1):
- Prlr (prolactin receptor)

Weak evidence from HITS-CLIP, PMID 23597149 (9):
- Slc60a2c (solute carrier family 60 member 2C)
- Cplx2 (complexin 2)
- Ntm (neurotrimin)
- Nab1 (Ngfi-A binding protein 1)
- Plcl1 (phospholipase C-like 1)
- Rab3c (RAB3C, member RAS oncogene family)
- Emp2 (epithelial membrane protein 2)
- Lpl (lipoprotein lipase)
- Itgam (integrin alpha M)

Weak evidence from HITS-CLIP, PMID 25083871 (4):
Crebrf, Gda, Oacyl, Preb

microRNA: mmu-miR-207
